OptFlux repository model iAbaylyiV4: superpathway of L-arginine and L-ornithine degradation
Organism: Acinetobacter baylyi ADP1
1 reaction and 1 gene.
The model file names no subsystems; reactions are grouped by the subsystem or pathway that their identifiers have in BiGG, VMH, KEGG or MetaCyc, so a group may be only a fragment of its pathway.

1. ornithine decarboxylase
   l-ornithine -> putrescine + co2  (cytosol)
   Genes: ACIAD_RS12535 [ACIAD2768]